Caption: Signaling model at a glance. In cells with FL p62 DOK1 at the membrane or cytoplasmic p44 DC mutant, oncogenic signaling of many target proteins is inhibited (such as RTK, CTK, SMAD, RAS, ELK1 e.a.) leading to reduction of SRE transcription (which drives cells into G1-S phase) and activation of PPRE transcription (which dampens cell proliferation), two exemplary read-outs used in the present study. PPARγ-agonist (star) further augments PPARγ-mediated growth inhibition, resulting in a good prognosis for patients' survival. Mechanistically, DOK1 may act as a “co-chaperone” for ligand-dependent nuclear translocation of PPARγ across the ER and nuclear pores. In tumor cells with loss of FL p62 DOK1 or accumulation of nuclear p33 DN mutant, oncogenic signaling (depicted here exemplary for the RAS-ERK1/2-ELK1-SRF pathway) is unimpeded leading to enhanced SRE and reduced PPRE transcription, resulting in tumor cell proliferation and a poor prognosis. Mechanistically, MEK1 and ERK1/2 inhibit nuclear translocation of PPARγ by promoting its export to the cytoplasm and inactivation by phosphorylation. Legend: red = active oncogene; blue black = active tumor suppressor; grey = inactive protein.
Paper: Subcellular compartmentalization of docking protein-1 contributes to progression in colorectal cancer. Teresa Friedrich, et al. EBioMedicine. 2016 Jun;8:159-172. PMC4919572, Fig. 8
Pathway figure: Signaling model at a glance
